Reaction: H+ + NADPH + 2,4,6-Trimethylphenylglyoxal <-> NADP+ + 2,4,6-Trimethylbenzoyl methanol (SABIO-RK)

Homo sapiens: aldehyde reductase (EC 1.1.1.21).
  - NADPH + 2,4,6-Trimethylphenylglyoxal + H+ => NADP+ + 2,4,6-Trimethylbenzoyl methanol; rate law Sequential ordered Bi Bi; recombinant; pH 7, 25 °C; Km(2,4,6-Trimethylphenylglyoxal) 2e-06 M, kcat 1.617 s^-1, concentration(NADPH) 0.0001 M, kcat/Km(2,4,6-Trimethylphenylglyoxal) 8.167e+05 M^-1 s^-1